Reaction: 3 Malonyl-CoA + Heptanoyl-CoA <-> Unknown + 4 Coenzyme A + 3 CO2 (SABIO-RK)

Medicago sativa: naringenin-chalcone synthase (EC 2.3.1.74), CHS2 (P30074). Source: Expanding the biosynthetic repertoire of plant type III polyketide synthases by altering starter molecule specificity (PMID 11959984).
  - Malonyl-CoA + Heptanoyl-CoA => CO2 + Unknown + Coenzyme A; recombinant; pH 7, 25 °C; kcat 0.0505 s^-1, Km(Heptanoyl-CoA) 4e-06 M, kcat/Km(Heptanoyl-CoA) 1.262e+04 M^-1 s^-1, concentration(Malonyl-CoA) 0.0005 M, concentration(Heptanoyl-CoA) 5e-07 to 0.00018 M
  - Heptanoyl-CoA + Malonyl-CoA => CO2 + Coenzyme A + Unknown
  - Malonyl-CoA + Heptanoyl-CoA => Unknown + CO2 + Coenzyme A
Ruta graveolens: acridone synthase (EC 2.3.1.159), ACS2 (Q9FSC0). Source: Expanding the biosynthetic repertoire of plant type III polyketide synthases by altering starter molecule specificity (PMID 11959984).
  - Malonyl-CoA + Heptanoyl-CoA => Coenzyme A + Unknown + CO2; recombinant; pH 7, 25 °C; Km(Heptanoyl-CoA) 4.4e-06 M, concentration(Heptanoyl-CoA) 5e-07 to 0.00018 M, kcat 0.01767 s^-1, concentration(Malonyl-CoA) 0.0005 M, kcat/Km(Heptanoyl-CoA) 4020 M^-1 s^-1